sox7 (ZFIN:ZDB-GENE-040109-4)
Organism: Danio rerio
Type: Gene Ontology causal activity model

Annotated activities:
- sox7 acts causally upstream of or within blood vessel development [PMID 25834021]
- sox7 acts causally upstream of or within artery development [PMID 23818617]
- sox7 acts causally upstream of or within vasculogenesis [PMID 18094332]